Organism: Mus musculus
Source: Phospho.ELM

Substrates and sites (1):
- Prkcd (protein kinase C, delta): S643 PEFLNEKPQLSFSDKNLIDSM; PMID 9305920

Kinase or kinase group: PKC delta
